Pathway: L-valine biosynthesis
Organism: Cupriavidus necator (strain ATCC 17699 / DSM 428 / KCTC 22496 / NCIMB 10442 / H16 / Stanier 337) (Ralstonia eutropha)

Class: Amino-acid biosynthesis

Sub-pathway: L-valine from pyruvate
Step 2 of 4: Ketol-acid reductoisomerase (NADP(+)), gene ilvC (H16_A1037), UniProt Q0KCU2, EC 1.1.1.86
  (2R)-2,3-dihydroxy-3-methylbutanoate + NADP(+) = (2S)-2-acetolactate + NADPH + H(+) [RHEA:22068]
  (2R,3R)-2,3-dihydroxy-3-methylpentanoate + NADP(+) = (S)-2-ethyl-2-hydroxy-3-oxobutanoate + NADPH + H(+) [RHEA:13493]
  Cofactors: Mg(2+)
  Evidence for the pathway: by sequence model
